alpha-Linolenic Acid
Rattus norvegicus, Comparative Toxicogenomics Database, MeSH D017962

Alpha-Linolenic Acid results in decreased expression of mRNA:
- Acaca, Acly, Cebpb, Fasn, Ptgs2, Srebf1 (PMID 14563831)

Alpha-Linolenic Acid results in increased expression of mRNA:
- Plin2 (PMID 16489205)
- Ucp2 (PMID 11341955)

Alpha-Linolenic Acid results in increased expression of protein:
- Plin2 (PMID 16489205)
- Ptgs2 (PMID 22476691)

Interactions in context:
- alpha-Linolenic Acid inhibits the reaction [methylmercuric chloride results in decreased activity of CAT protein] (PMID 22269903)
- alpha-Linolenic Acid inhibits the reaction [[Cholesterol, Dietary co-treated with NG-Nitroarginine Methyl Ester] results in increased expression of CCL2 protein] (PMID 29423081)
- alpha-Linolenic Acid inhibits the reaction [Particulate Matter promotes the reaction [[Cholesterol, Dietary co-treated with NG-Nitroarginine Methyl Ester] results in increased expression of CCL2 mRNA]] (PMID 29423081)
- alpha-Linolenic Acid inhibits the reaction [Particulate Matter promotes the reaction [[Cholesterol, Dietary co-treated with NG-Nitroarginine Methyl Ester] results in increased expression of CCL2 protein]] (PMID 29423081)
- Particulate Matter inhibits the reaction [alpha-Linolenic Acid inhibits the reaction [[Cholesterol, Dietary co-treated with NG-Nitroarginine Methyl Ester] results in increased expression of CCL2 protein]] (PMID 29423081)
- alpha-Linolenic Acid inhibits the reaction [[Cholesterol co-treated with Particulate Matter] results in increased expression of CYBB protein] (PMID 30672636)
- alpha-Linolenic Acid inhibits the reaction [methylmercuric chloride results in increased activity of GPT protein] (PMID 22269903)
- alpha-Linolenic Acid inhibits the reaction [Particulate Matter promotes the reaction [Cholesterol results in increased expression of HMOX1 mRNA]] (PMID 30672636)
- alpha-Linolenic Acid inhibits the reaction [[Cholesterol co-treated with Particulate Matter] results in increased expression of IFNG protein] (PMID 30672636)
- alpha-Linolenic Acid inhibits the reaction [[Cholesterol, Dietary co-treated with NG-Nitroarginine Methyl Ester] results in increased expression of IFNG mRNA] (PMID 29423081)
- alpha-Linolenic Acid inhibits the reaction [[Cholesterol, Dietary co-treated with NG-Nitroarginine Methyl Ester] results in increased expression of IFNG protein] (PMID 29423081)
- alpha-Linolenic Acid inhibits the reaction [Particulate Matter promotes the reaction [[Cholesterol, Dietary co-treated with NG-Nitroarginine Methyl Ester] results in increased expression of IFNG mRNA]] (PMID 29423081)
- alpha-Linolenic Acid inhibits the reaction [Particulate Matter promotes the reaction [[Cholesterol, Dietary co-treated with NG-Nitroarginine Methyl Ester] results in increased expression of IFNG protein]] (PMID 29423081)
- alpha-Linolenic Acid inhibits the reaction [[Cholesterol co-treated with Particulate Matter] results in increased expression of IL1B protein] (PMID 30672636)
- alpha-Linolenic Acid inhibits the reaction [[Cholesterol, Dietary co-treated with NG-Nitroarginine Methyl Ester] results in increased expression of IL6 mRNA] (PMID 29423081)
- alpha-Linolenic Acid inhibits the reaction [[Cholesterol, Dietary co-treated with NG-Nitroarginine Methyl Ester] results in increased expression of IL6 protein] (PMID 29423081)
- alpha-Linolenic Acid inhibits the reaction [Cholesterol promotes the reaction [Particulate Matter results in increased expression of IL6 protein]] (PMID 30672636)
- alpha-Linolenic Acid inhibits the reaction [Particulate Matter promotes the reaction [[Cholesterol, Dietary co-treated with NG-Nitroarginine Methyl Ester] results in increased expression of IL6 mRNA]] (PMID 29423081)
- alpha-Linolenic Acid inhibits the reaction [Particulate Matter promotes the reaction [[Cholesterol, Dietary co-treated with NG-Nitroarginine Methyl Ester] results in increased expression of IL6 protein]] (PMID 29423081)
- Particulate Matter inhibits the reaction [alpha-Linolenic Acid inhibits the reaction [[Cholesterol, Dietary co-treated with NG-Nitroarginine Methyl Ester] results in increased expression of IL6 mRNA]] (PMID 29423081)
- alpha-Linolenic Acid inhibits the reaction [Cholesterol promotes the reaction [Particulate Matter results in increased expression of NFE2L2 mRNA]] (PMID 30672636)
- alpha-Linolenic Acid inhibits the reaction [Cholesterol results in increased expression of NFE2L2 mRNA] (PMID 30672636)
- alpha-Linolenic Acid inhibits the reaction [Particulate Matter promotes the reaction [Cholesterol results in increased expression of NFE2L2 mRNA]] (PMID 30672636)
- alpha-Linolenic Acid inhibits the reaction [[Cholesterol, Dietary co-treated with NG-Nitroarginine Methyl Ester] results in increased expression of NOS2 mRNA] (PMID 29423081)
- alpha-Linolenic Acid inhibits the reaction [[Cholesterol, Dietary co-treated with NG-Nitroarginine Methyl Ester] results in increased expression of NOS2 protein] (PMID 29423081)
- alpha-Linolenic Acid inhibits the reaction [Particulate Matter promotes the reaction [[Cholesterol, Dietary co-treated with NG-Nitroarginine Methyl Ester] results in increased expression of NOS2 mRNA]] (PMID 29423081)
- alpha-Linolenic Acid inhibits the reaction [Particulate Matter promotes the reaction [[Cholesterol, Dietary co-treated with NG-Nitroarginine Methyl Ester] results in increased expression of NOS2 protein]] (PMID 29423081)
- Particulate Matter inhibits the reaction [alpha-Linolenic Acid inhibits the reaction [[Cholesterol, Dietary co-treated with NG-Nitroarginine Methyl Ester] results in increased expression of NOS2 mRNA]] (PMID 29423081)
- Particulate Matter inhibits the reaction [alpha-Linolenic Acid inhibits the reaction [[Cholesterol, Dietary co-treated with NG-Nitroarginine Methyl Ester] results in increased expression of NOS2 protein]] (PMID 29423081)
- alpha-Linolenic Acid inhibits the reaction [Particulate Matter promotes the reaction [Cholesterol results in increased expression of NQO1 mRNA]] (PMID 30672636)
- alpha-Linolenic Acid binds to and results in increased activity of PPARA protein (PMID 16731579)
- alpha-Linolenic Acid binds to and results in increased activity of PPARB protein (PMID 16731579)
- alpha-Linolenic Acid binds to and results in increased activity of PPARG protein (PMID 16731579)
- alpha-Linolenic Acid inhibits the reaction [[Cholesterol, Dietary co-treated with NG-Nitroarginine Methyl Ester] results in increased expression of TNF mRNA] (PMID 29423081)
- alpha-Linolenic Acid inhibits the reaction [[Cholesterol, Dietary co-treated with NG-Nitroarginine Methyl Ester] results in increased expression of TNF protein] (PMID 29423081)
- alpha-Linolenic Acid inhibits the reaction [Cholesterol promotes the reaction [Particulate Matter results in increased expression of TNF protein]] (PMID 30672636)
- alpha-Linolenic Acid inhibits the reaction [Particulate Matter promotes the reaction [[Cholesterol, Dietary co-treated with NG-Nitroarginine Methyl Ester] results in increased expression of TNF mRNA]] (PMID 29423081)
- alpha-Linolenic Acid inhibits the reaction [Particulate Matter promotes the reaction [[Cholesterol, Dietary co-treated with NG-Nitroarginine Methyl Ester] results in increased expression of TNF protein]] (PMID 29423081)
- Particulate Matter inhibits the reaction [alpha-Linolenic Acid inhibits the reaction [[Cholesterol, Dietary co-treated with NG-Nitroarginine Methyl Ester] results in increased expression of TNF protein]] (PMID 29423081)
- [alpha-Linolenic Acid co-treated with Phorbol 12,13-Dibutyrate] results in increased activity of TRPV1 protein (PMID 17038422)
- alpha-Linolenic Acid inhibits the reaction [[Cholesterol, Dietary co-treated with NG-Nitroarginine Methyl Ester] results in increased expression of VCAM1 mRNA] (PMID 29423081)
- alpha-Linolenic Acid inhibits the reaction [[Cholesterol, Dietary co-treated with NG-Nitroarginine Methyl Ester] results in increased expression of VCAM1 protein] (PMID 29423081)
- alpha-Linolenic Acid inhibits the reaction [Particulate Matter promotes the reaction [[Cholesterol, Dietary co-treated with NG-Nitroarginine Methyl Ester] results in increased expression of VCAM1 mRNA]] (PMID 29423081)
- alpha-Linolenic Acid inhibits the reaction [Particulate Matter promotes the reaction [[Cholesterol, Dietary co-treated with NG-Nitroarginine Methyl Ester] results in increased expression of VCAM1 protein]] (PMID 29423081)
- Particulate Matter inhibits the reaction [alpha-Linolenic Acid inhibits the reaction [[Cholesterol, Dietary co-treated with NG-Nitroarginine Methyl Ester] results in increased expression of VCAM1 protein]] (PMID 29423081)

Effects on cell and tissue processes:
- alpha-Linolenic Acid results in increased 17-beta-hydroxysteroid dehydrogenase (NADP+) activity, in Testis, Leydig Cells (PMID 22476691)
- Dimethoate inhibits the reaction [alpha-Linolenic Acid results in increased 17-beta-hydroxysteroid dehydrogenase (NADP+) activity], in Testis, Leydig Cells (PMID 22476691)
- [[Dietary Sucrose co-treated with lard] affects alpha-linolenic acid metabolic process] which results in decreased abundance of alpha-Linolenic Acid, in Serum (PMID 32581811)
- nuciferine inhibits the reaction [[[Dietary Sucrose co-treated with lard] affects alpha-linolenic acid metabolic process] which results in decreased abundance of alpha-Linolenic Acid], in Serum (PMID 32581811)
- alpha-Linolenic Acid affects arachidonic acid metabolic process, in Testis, Leydig Cells, Mitochondria (PMID 22476691)
- Dimethoate affects the reaction [alpha-Linolenic Acid affects arachidonic acid metabolic process], in Testis, Leydig Cells, Mitochondria (PMID 22476691)
- alpha-Linolenic Acid results in decreased cholesterol biosynthetic process, in Testis, Leydig Cells, Mitochondria (PMID 22476691)
- Dimethoate promotes the reaction [alpha-Linolenic Acid results in decreased cholesterol biosynthetic process], in Testis, Leydig Cells, Mitochondria (PMID 22476691)
- alpha-Linolenic Acid inhibits the reaction [[Cholesterol, Dietary co-treated with NG-Nitroarginine Methyl Ester] results in decreased cholesterol homeostasis], in Blood (PMID 29423081)
- alpha-Linolenic Acid inhibits the reaction [[[Cholesterol, Dietary co-treated with NG-Nitroarginine Methyl Ester] results in decreased cholesterol homeostasis] which results in increased abundance of Cholesterol], in Blood (PMID 29423081)
- Folic Acid inhibits the reaction [[[Vitamin B 12 deficiency co-treated with Fatty Acids, Omega-3] affects fatty acid metabolic process] which results in decreased abundance of alpha-Linolenic Acid], in Liver (PMID 22133376)
- [[Vitamin B 12 deficiency co-treated with Fatty Acids, Omega-3] affects fatty acid metabolic process] which results in decreased abundance of alpha-Linolenic Acid, in Liver (PMID 22133376)
- alpha-Linolenic Acid inhibits the reaction [methylmercuric chloride results in decreased glutathione biosynthetic process], in Liver (PMID 22269903)
- alpha-Linolenic Acid inhibits the reaction [methylmercuric chloride results in decreased glutathione biosynthetic process], in Kidney (PMID 22269903)
- alpha-Linolenic Acid inhibits the reaction [methylmercuric chloride results in decreased glutathione peroxidase activity], in Kidney (PMID 22269903)
- alpha-Linolenic Acid inhibits the reaction [methylmercuric chloride results in decreased glutathione peroxidase activity], in Liver (PMID 22269903)
- alpha-Linolenic Acid inhibits the reaction [Dimethoate results in increased lipid catabolic process], in Testis, Leydig Cells, Mitochondria (PMID 22476691)
- alpha-Linolenic Acid inhibits the reaction [methylmercuric chloride results in increased lipid catabolic process], in Kidney (PMID 22269903)
- alpha-Linolenic Acid inhibits the reaction [methylmercuric chloride results in increased lipid catabolic process], in Liver (PMID 22269903)
- [daidzein affects lipid metabolic process] which results in decreased abundance of alpha-Linolenic Acid, in Plasma (PMID 39954026)
- alpha-Linolenic Acid inhibits the reaction [Cholesterol results in increased lipid oxidation], in Brain, Microvessels (PMID 30672636)
- alpha-Linolenic Acid inhibits the reaction [[Cholesterol results in increased lipid oxidation] which results in increased abundance of Malondialdehyde], in Brain, Microvessels (PMID 30672636)
- alpha-Linolenic Acid inhibits the reaction [[Cholesterol, Dietary co-treated with NG-Nitroarginine Methyl Ester] affects lipoprotein metabolic process], in Blood (PMID 29423081)
- alpha-Linolenic Acid promotes the reaction [Paraquat results in increased membrane lipid catabolic process], in Hepatocytes, Cells, Cultured (PMID 7616398)
- alpha-Tocopherol inhibits the reaction [alpha-Linolenic Acid promotes the reaction [Paraquat results in increased membrane lipid catabolic process]], in Hepatocytes, Cells, Cultured (PMID 7616398)
- Ascorbic Acid promotes the reaction [[alpha-Linolenic Acid co-treated with ferrous sulfate] results in increased membrane lipid catabolic process], in Hepatocytes, Cells, Cultured (PMID 7616398)
- Ascorbic Acid promotes the reaction [alpha-Linolenic Acid promotes the reaction [Paraquat results in increased membrane lipid catabolic process]], in Hepatocytes, Cells, Cultured (PMID 7616398)
- Deferoxamine inhibits the reaction [alpha-Linolenic Acid promotes the reaction [Paraquat results in increased membrane lipid catabolic process]], in Hepatocytes, Cells, Cultured (PMID 7616398)
- N,N'-diphenyl-4-phenylenediamine inhibits the reaction [alpha-Linolenic Acid promotes the reaction [Paraquat results in increased membrane lipid catabolic process]], in Hepatocytes, Cells, Cultured (PMID 7616398)
- alpha-Linolenic Acid results in increased negative regulation of response to nutrient levels, in Brain, Blood Vessels (PMID 29423081)
- [alpha-Linolenic Acid results in increased negative regulation of response to nutrient levels] results in decreased susceptibility to [Cholesterol, Dietary co-treated with NG-Nitroarginine Methyl Ester], in Brain, Blood Vessels (PMID 29423081)
- alpha-Linolenic Acid inhibits the reaction [Cholesterol promotes the reaction [Particulate Matter results in increased negative regulation of superoxide dismutase activity]], in Brain, Microvessels (PMID 30672636)
- alpha-Linolenic Acid results in decreased phospholipase A2 activity, in Testis, Leydig Cells (PMID 22476691)
- [Dimethoate co-treated with alpha-Linolenic Acid] results in decreased phospholipase A2 activity, in Testis, Leydig Cells (PMID 22476691)
- alpha-Linolenic Acid inhibits the reaction [[Cholesterol, Dietary co-treated with NG-Nitroarginine Methyl Ester] results in increased positive regulation of multicellular organism growth], in Body Regions (PMID 29423081)
- alpha-Linolenic Acid promotes the reaction [Particulate Matter inhibits the reaction [[Cholesterol, Dietary co-treated with NG-Nitroarginine Methyl Ester] results in increased positive regulation of multicellular organism growth]], in Body Regions (PMID 29423081)
- Particulate Matter promotes the reaction [alpha-Linolenic Acid inhibits the reaction [[Cholesterol, Dietary co-treated with NG-Nitroarginine Methyl Ester] results in increased positive regulation of multicellular organism growth]], in Body Regions (PMID 29423081)
- alpha-Linolenic Acid inhibits the reaction [Cholesterol results in increased positive regulation of NAD(P)H oxidase activity], in Brain, Microvessels (PMID 30672636)
- alpha-Linolenic Acid inhibits the reaction [Soman results in increased positive regulation of neuron death], in Brain (PMID 26386148)
- alpha-Linolenic Acid inhibits the reaction [Cholesterol promotes the reaction [Particulate Matter results in increased positive regulation of reactive oxygen species biosynthetic process]], in Brain, Microvessels (PMID 30672636)
- alpha-Linolenic Acid inhibits the reaction [Cholesterol results in increased positive regulation of reactive oxygen species biosynthetic process], in Brain, Microvessels (PMID 30672636)
- alpha-Linolenic Acid inhibits the reaction [Particulate Matter results in increased positive regulation of response to nutrient levels], in Brain, Blood Vessels (PMID 29423081)
- alpha-Linolenic Acid inhibits the reaction [[Particulate Matter results in increased positive regulation of response to nutrient levels] results in increased susceptibility to [Cholesterol, Dietary co-treated with NG-Nitroarginine Methyl Ester]], in Brain, Blood Vessels (PMID 29423081)
- alpha-Linolenic Acid results in increased prostaglandin biosynthetic process, in Testis, Leydig Cells (PMID 22476691)
- [Dimethoate co-treated with alpha-Linolenic Acid] results in increased prostaglandin biosynthetic process, in Testis, Leydig Cells (PMID 22476691)
- [lard affects regulation of fatty acid metabolic process] which affects the abundance of alpha-Linolenic Acid, in Mammary Glands, Animal (PMID 26115784)
- [Tetrachlorodibenzodioxin results in increased regulation of fatty acid metabolic process] which results in decreased abundance of alpha-Linolenic Acid, in Liver (PMID 28487374)
- [Tetrachlorodibenzodioxin results in increased regulation of fatty acid metabolic process] which results in decreased abundance of alpha-Linolenic Acid, in Serum (PMID 28487374)
- alpha-Linolenic Acid inhibits the reaction [Particulate Matter results in increased response to cholesterol], in Brain, Microvessels (PMID 30672636)
- alpha-Linolenic Acid results in decreased response to cholesterol, in Brain, Microvessels (PMID 30672636)
- [Dimethoate co-treated with alpha-Linolenic Acid] results in decreased steroid delta-isomerase activity, in Testis, Leydig Cells (PMID 22476691)
- alpha-Linolenic Acid inhibits the reaction [methylmercuric chloride results in decreased superoxide dismutase activity], in Liver (PMID 22269903)
- alpha-Linolenic Acid inhibits the reaction [methylmercuric chloride results in decreased superoxide dismutase activity], in Kidney (PMID 22269903)
- alpha-Linolenic Acid inhibits the reaction [[Cholesterol, Dietary co-treated with NG-Nitroarginine Methyl Ester] results in decreased triglyceride homeostasis], in Blood (PMID 29423081)
- alpha-Linolenic Acid inhibits the reaction [[[Cholesterol, Dietary co-treated with NG-Nitroarginine Methyl Ester] results in decreased triglyceride homeostasis] which results in increased abundance of Triglycerides], in Blood (PMID 29423081)
